DMD: pathway-derived functional interactions
Reactome functional interaction network. Organism: Homo sapiens.

- DMD acts on [activation] CDC42, RAC1.
- DMD is acted on by [catalysis, same complex, shared input] MYH3, MYH6, MYH8, MYL1, MYL2, MYL3, MYL4.
- DMD is acted on by [expression control] JUN.
- DMD is functionally linked, without direction, to [same complex, same reaction] CHRM1, CHRNA1.
- DMD is functionally linked, without direction, to [same complex, shared input] AGRN, DAG1, DTNA, DTNB, HSPG2, LAMA1, LAMA2, LAMA3, LAMA5, LAMB1, LAMC1, LAMC2, RAPSN, SGCA, SGCB, SGCD, SGCE, SGCG, SGCZ, SNTA1, SNTB1, SNTB2, SNTG2, SSPN.
- DMD is functionally linked, without direction, to [same complex] ACTN2, ACTN3, ARHGEF6, ARHGEF7, DES, ITGB1, JAK2, MYBPC1, MYBPC2, MYBPC3, NEB, PAK2, PAK3, PAK4, PAK5, PAK6, TCAP, TMOD1, TNNC1, TNNC2, TNNI1, TNNI2, TNNI3, TNNT1, TNNT2, TNNT3, TPM1, TPM2, TPM3, TPM4, TTN, VIM.